Taz1p (UniProt N1NWI7) (part 15 of 35)

Organism: Saccharomyces cerevisiae S288C

Reactions:
2-MLCL(16:0/16:0/16:0/0:0) => CL(14:1(11Z)/15:1(9Z)/15:1(11Z)/16:0)
2-MLCL(16:0/16:0/16:0/0:0) => CL(14:1(11Z)/15:1(9Z)/15:1(11Z)/16:1(11Z))
2-MLCL(16:0/16:0/16:0/0:0) => CL(14:1(11Z)/15:1(9Z)/15:1(11Z)/16:1(9Z))
2-MLCL(16:0/16:0/16:0/0:0) => CL(14:1(11Z)/15:1(9Z)/15:1(11Z)/18:0)
2-MLCL(16:0/16:0/16:0/0:0) => CL(14:1(11Z)/15:1(9Z)/15:1(11Z)/18:1(11Z))
2-MLCL(16:0/16:0/16:0/0:0) => CL(14:1(11Z)/15:1(9Z)/15:1(11Z)/18:1(9Z))
2-MLCL(16:0/16:0/16:0/0:0) => CL(14:1(11Z)/15:1(9Z)/15:1(11Z)/20:0)
2-MLCL(16:0/16:0/16:0/0:0) => CL(14:1(11Z)/15:1(9Z)/15:1(11Z)/20:1(11Z))
2-MLCL(16:0/16:0/16:0/0:0) => CL(14:1(11Z)/15:1(9Z)/15:1(11Z)/20:1(13Z))
2-MLCL(16:0/16:0/16:0/0:0) => CL(14:1(11Z)/15:1(9Z)/15:1(11Z)/22:0)
2-MLCL(16:0/16:0/16:0/0:0) => CL(14:1(11Z)/15:1(9Z)/15:1(11Z)/22:1(11Z))
2-MLCL(16:0/16:0/16:0/0:0) => CL(14:1(11Z)/15:1(9Z)/15:1(11Z)/22:1(9Z))
2-MLCL(16:0/16:0/16:0/0:0) => CL(14:1(11Z)/15:1(9Z)/15:1(11Z)/24:0)
2-MLCL(16:0/16:0/16:0/0:0) => CL(14:1(11Z)/15:1(9Z)/15:1(11Z)/24:1(11Z))
2-MLCL(16:0/16:0/16:0/0:0) => CL(14:1(11Z)/15:1(9Z)/15:1(11Z)/24:1(9Z))
2-MLCL(16:0/16:0/16:0/0:0) => CL(14:1(11Z)/15:1(9Z)/15:1(11Z)/26:0)
2-MLCL(16:0/16:0/16:0/0:0) => CL(14:1(11Z)/15:1(9Z)/15:1(9Z)/28:1(9Z))
2-MLCL(16:0/16:0/16:0/0:0) => CL(14:1(11Z)/15:1(9Z)/16:0/23:1(11Z))
2-MLCL(16:0/16:0/16:0/0:0) => CL(14:1(11Z)/15:1(9Z)/16:0/23:1(9Z))
2-MLCL(16:0/16:0/16:0/0:0) => CL(14:1(11Z)/15:1(9Z)/16:0/25:0)
2-MLCL(16:0/16:0/16:0/0:0) => CL(14:1(11Z)/15:1(9Z)/16:0/25:1(11Z))
2-MLCL(16:0/16:0/16:0/0:0) => CL(14:1(11Z)/15:1(9Z)/16:0/25:1(9Z))
2-MLCL(16:0/16:0/16:0/0:0) => CL(14:1(11Z)/15:1(9Z)/16:0/27:0)
2-MLCL(16:0/16:0/16:0/0:0) => CL(14:1(11Z)/15:1(9Z)/16:0/27:1(11Z))
2-MLCL(16:0/16:0/16:0/0:0) => CL(14:1(11Z)/15:1(9Z)/16:0/27:1(9Z))
2-MLCL(16:0/16:0/16:0/0:0) => CL(14:1(11Z)/15:1(9Z)/16:1(11Z)/23:1(11Z))
2-MLCL(16:0/16:0/16:0/0:0) => CL(14:1(11Z)/15:1(9Z)/16:1(11Z)/23:1(9Z))
2-MLCL(16:0/16:0/16:0/0:0) => CL(14:1(11Z)/15:1(9Z)/16:1(11Z)/25:0)
2-MLCL(16:0/16:0/16:0/0:0) => CL(14:1(11Z)/15:1(9Z)/16:1(11Z)/25:1(11Z))
2-MLCL(16:0/16:0/16:0/0:0) => CL(14:1(11Z)/15:1(9Z)/16:1(11Z)/25:1(9Z))
2-MLCL(16:0/16:0/16:0/0:0) => CL(14:1(11Z)/15:1(9Z)/16:1(11Z)/27:0)
2-MLCL(16:0/16:0/16:0/0:0) => CL(14:1(11Z)/15:1(9Z)/16:1(11Z)/27:1(11Z))
2-MLCL(16:0/16:0/16:0/0:0) => CL(14:1(11Z)/15:1(9Z)/16:1(11Z)/27:1(9Z))
2-MLCL(16:0/16:0/16:0/0:0) => CL(14:1(11Z)/15:1(9Z)/16:1(9Z)/23:1(11Z))
2-MLCL(16:0/16:0/16:0/0:0) => CL(14:1(11Z)/15:1(9Z)/16:1(9Z)/23:1(9Z))
2-MLCL(16:0/16:0/16:0/0:0) => CL(14:1(11Z)/15:1(9Z)/16:1(9Z)/25:0)
2-MLCL(16:0/16:0/16:0/0:0) => CL(14:1(11Z)/15:1(9Z)/16:1(9Z)/25:1(11Z))
2-MLCL(16:0/16:0/16:0/0:0) => CL(14:1(11Z)/15:1(9Z)/16:1(9Z)/25:1(9Z))
2-MLCL(16:0/16:0/16:0/0:0) => CL(14:1(11Z)/15:1(9Z)/16:1(9Z)/27:0)
2-MLCL(16:0/16:0/16:0/0:0) => CL(14:1(11Z)/15:1(9Z)/16:1(9Z)/27:1(11Z))
2-MLCL(16:0/16:0/16:0/0:0) => CL(14:1(11Z)/15:1(9Z)/16:1(9Z)/27:1(9Z))
2-MLCL(16:0/16:0/16:0/0:0) => CL(14:1(11Z)/15:1(9Z)/18:0/23:1(11Z))
2-MLCL(16:0/16:0/16:0/0:0) => CL(14:1(11Z)/15:1(9Z)/18:0/23:1(9Z))
2-MLCL(16:0/16:0/16:0/0:0) => CL(14:1(11Z)/15:1(9Z)/18:0/25:0)
2-MLCL(16:0/16:0/16:0/0:0) => CL(14:1(11Z)/15:1(9Z)/18:0/25:1(11Z))
2-MLCL(16:0/16:0/16:0/0:0) => CL(14:1(11Z)/15:1(9Z)/18:0/25:1(9Z))
2-MLCL(16:0/16:0/16:0/0:0) => CL(14:1(11Z)/15:1(9Z)/18:1(11Z)/23:1(11Z))
2-MLCL(16:0/16:0/16:0/0:0) => CL(14:1(11Z)/15:1(9Z)/18:1(11Z)/23:1(9Z))
2-MLCL(16:0/16:0/16:0/0:0) => CL(14:1(11Z)/15:1(9Z)/18:1(11Z)/25:0)
2-MLCL(16:0/16:0/16:0/0:0) => CL(14:1(11Z)/15:1(9Z)/18:1(11Z)/25:1(11Z))
2-MLCL(16:0/16:0/16:0/0:0) => CL(14:1(11Z)/15:1(9Z)/18:1(11Z)/25:1(9Z))
2-MLCL(16:0/16:0/16:0/0:0) => CL(14:1(11Z)/15:1(9Z)/18:1(9Z)/23:1(11Z))
2-MLCL(16:0/16:0/16:0/0:0) => CL(14:1(11Z)/15:1(9Z)/18:1(9Z)/23:1(9Z))
2-MLCL(16:0/16:0/16:0/0:0) => CL(14:1(11Z)/15:1(9Z)/18:1(9Z)/25:0)
2-MLCL(16:0/16:0/16:0/0:0) => CL(14:1(11Z)/15:1(9Z)/18:1(9Z)/25:1(11Z))
2-MLCL(16:0/16:0/16:0/0:0) => CL(14:1(11Z)/15:1(9Z)/18:1(9Z)/25:1(9Z))
2-MLCL(16:0/16:0/16:0/0:0) => CL(14:1(11Z)/15:1(9Z)/20:0/23:1(11Z))
2-MLCL(16:0/16:0/16:0/0:0) => CL(14:1(11Z)/15:1(9Z)/20:0/23:1(9Z))
2-MLCL(16:0/16:0/16:0/0:0) => CL(14:1(11Z)/15:1(9Z)/20:1(11Z)/23:1(11Z))
2-MLCL(16:0/16:0/16:0/0:0) => CL(14:1(11Z)/15:1(9Z)/20:1(11Z)/23:1(9Z))
2-MLCL(16:0/16:0/16:0/0:0) => CL(14:1(11Z)/15:1(9Z)/20:1(13Z)/23:1(11Z))
2-MLCL(16:0/16:0/16:0/0:0) => CL(14:1(11Z)/15:1(9Z)/20:1(13Z)/23:1(9Z))
2-MLCL(16:0/16:0/16:0/0:0) => CL(14:1(11Z)/16:0/14:1(11Z)/16:0)
2-MLCL(16:0/16:0/16:0/0:0) => CL(14:1(11Z)/16:0/14:1(9Z)/16:0)
2-MLCL(16:0/16:0/16:0/0:0) => CL(14:1(11Z)/16:0/16:0/16:0)
2-MLCL(16:0/16:0/16:0/0:0) => CL(14:1(11Z)/16:0/16:0/16:1(11Z))
2-MLCL(16:0/18:0/22:0/0:0) => CL(14:1(11Z)/16:0/18:0/22:0)
2-MLCL(16:0/16:0/16:0/0:0) => CL(14:1(11Z)/16:0/18:0/22:1(11Z))
2-MLCL(16:0/16:0/16:0/0:0) => CL(14:1(11Z)/16:0/18:0/22:1(9Z))
2-MLCL(16:0/16:0/16:0/0:0) => CL(14:1(11Z)/16:0/18:0/24:0)
2-MLCL(16:0/16:0/16:0/0:0) => CL(14:1(11Z)/16:0/18:0/24:1(11Z))
2-MLCL(16:0/16:0/16:0/0:0) => CL(14:1(11Z)/16:0/18:0/24:1(9Z))
2-MLCL(16:0/16:0/16:0/0:0) => CL(14:1(11Z)/16:0/18:1(11Z)/18:1(11Z))
2-MLCL(16:0/16:0/16:0/0:0) => CL(14:1(11Z)/16:0/18:1(11Z)/22:1(9Z))
2-MLCL(16:0/16:0/16:0/0:0) => CL(14:1(11Z)/16:0/18:1(11Z)/24:0)
2-MLCL(16:0/16:0/16:0/0:0) => CL(14:1(11Z)/16:0/18:1(11Z)/24:1(11Z))
2-MLCL(16:0/16:0/16:0/0:0) => CL(14:1(11Z)/16:0/18:1(11Z)/24:1(9Z))
2-MLCL(16:0/16:0/16:0/0:0) => CL(14:1(11Z)/16:0/18:1(9Z)/18:1(11Z))
2-MLCL(16:0/16:0/16:0/0:0) => CL(14:1(11Z)/16:0/18:1(9Z)/18:1(9Z))
2-MLCL(16:0/16:0/16:0/0:0) => CL(14:1(11Z)/16:0/18:1(9Z)/20:0)
2-MLCL(16:0/16:0/16:0/0:0) => CL(14:1(11Z)/16:0/18:1(9Z)/20:1(11Z))
2-MLCL(16:0/16:0/16:0/0:0) => CL(14:1(11Z)/16:0/18:1(9Z)/20:1(13Z))
2-MLCL(16:0/16:0/16:0/0:0) => CL(14:1(11Z)/16:0/18:1(9Z)/22:0)
2-MLCL(16:0/16:0/16:0/0:0) => CL(14:1(11Z)/16:0/18:1(9Z)/22:1(11Z))
2-MLCL(16:0/16:0/16:0/0:0) => CL(14:1(11Z)/16:0/18:1(9Z)/22:1(9Z))
2-MLCL(16:0/16:0/16:0/0:0) => CL(14:1(11Z)/16:0/18:1(9Z)/24:0)
2-MLCL(16:0/16:0/16:0/0:0) => CL(14:1(11Z)/16:0/18:1(9Z)/24:1(11Z))
2-MLCL(16:0/16:0/16:0/0:0) => CL(14:1(11Z)/16:0/18:1(9Z)/24:1(9Z))
2-MLCL(16:0/20:0/20:0/0:0) => CL(14:1(11Z)/16:0/20:0/20:0)
2-MLCL(16:0/16:0/16:0/0:0) => CL(14:1(11Z)/16:0/20:0/20:1(11Z))
2-MLCL(16:0/16:0/16:0/0:0) => CL(14:1(11Z)/16:0/20:0/20:1(13Z))
2-MLCL(16:0/16:0/16:0/0:0) => CL(14:1(11Z)/16:0/20:0/22:0)
2-MLCL(16:0/16:0/16:0/0:0) => CL(14:1(11Z)/16:0/20:0/22:1(11Z))
2-MLCL(16:0/16:0/16:0/0:0) => CL(14:1(11Z)/16:0/20:0/22:1(9Z))
2-MLCL(16:0/16:0/16:0/0:0) => CL(14:1(11Z)/16:0/20:1(11Z)/20:1(11Z))
2-MLCL(16:0/16:0/16:0/0:0) => CL(14:1(11Z)/16:0/20:1(11Z)/20:1(13Z))
2-MLCL(16:0/16:0/16:0/0:0) => CL(14:1(11Z)/16:0/20:1(11Z)/22:0)
2-MLCL(16:0/16:0/16:0/0:0) => CL(14:1(11Z)/16:0/20:1(11Z)/22:1(11Z))
2-MLCL(16:0/16:0/16:0/0:0) => CL(14:1(11Z)/16:0/20:1(11Z)/22:1(9Z))
2-MLCL(16:0/16:0/16:0/0:0) => CL(14:1(11Z)/16:0/20:1(13Z)/20:1(11Z))
2-MLCL(16:0/16:0/16:0/0:0) => CL(14:1(11Z)/16:0/20:1(13Z)/20:1(13Z))
2-MLCL(16:0/16:0/16:0/0:0) => CL(14:1(11Z)/16:0/20:1(13Z)/22:0)
2-MLCL(16:0/16:0/16:0/0:0) => CL(14:1(11Z)/16:0/20:1(13Z)/22:1(11Z))
2-MLCL(16:0/16:0/16:0/0:0) => CL(14:1(11Z)/16:0/20:1(13Z)/22:1(9Z))
2-MLCL(16:0/16:0/16:0/0:0) => CL(14:1(11Z)/16:1(11Z)/14:1(11Z)/16:1(11Z))
2-MLCL(16:0/16:0/16:0/0:0) => CL(14:1(11Z)/16:1(11Z)/14:1(11Z)/16:1(9Z))
2-MLCL(16:0/16:0/16:0/0:0) => CL(14:1(11Z)/16:1(11Z)/14:1(9Z)/16:1(11Z))
2-MLCL(16:0/16:0/16:0/0:0) => CL(14:1(11Z)/16:1(11Z)/14:1(9Z)/16:1(9Z))
2-MLCL(16:0/16:0/16:0/0:0) => CL(14:1(11Z)/16:1(11Z)/16:1(11Z)/16:1(11Z))
2-MLCL(16:0/16:0/16:0/0:0) => CL(14:1(11Z)/16:1(11Z)/16:1(11Z)/16:1(9Z))
2-MLCL(16:0/16:0/16:0/0:0) => CL(14:1(11Z)/16:1(11Z)/16:1(11Z)/18:0)
2-MLCL(16:0/16:0/16:0/0:0) => CL(14:1(11Z)/16:1(11Z)/16:1(11Z)/18:1(11Z))
2-MLCL(16:0/16:0/16:0/0:0) => CL(14:1(11Z)/16:1(11Z)/16:1(11Z)/18:1(9Z))
2-MLCL(16:0/16:0/16:0/0:0) => CL(14:1(11Z)/16:1(11Z)/16:1(11Z)/20:0)
2-MLCL(16:0/16:0/16:0/0:0) => CL(14:1(11Z)/16:1(11Z)/16:1(11Z)/20:1(11Z))
2-MLCL(16:0/16:0/16:0/0:0) => CL(14:1(11Z)/16:1(11Z)/16:1(11Z)/20:1(13Z))
2-MLCL(16:0/16:0/16:0/0:0) => CL(14:1(11Z)/16:1(11Z)/16:1(11Z)/22:0)
2-MLCL(16:0/16:0/16:0/0:0) => CL(14:1(11Z)/16:1(11Z)/16:1(11Z)/22:1(11Z))
2-MLCL(16:0/16:0/16:0/0:0) => CL(14:1(11Z)/16:1(11Z)/16:1(11Z)/22:1(9Z))
2-MLCL(16:0/16:0/16:0/0:0) => CL(14:1(11Z)/16:1(11Z)/16:1(11Z)/24:0)
2-MLCL(16:0/16:0/16:0/0:0) => CL(14:1(11Z)/16:1(11Z)/16:1(11Z)/24:1(11Z))
2-MLCL(16:0/16:0/16:0/0:0) => CL(14:1(11Z)/16:1(11Z)/16:1(11Z)/24:1(9Z))
2-MLCL(16:0/16:0/16:0/0:0) => CL(14:1(11Z)/16:1(11Z)/16:1(11Z)/26:0)
2-MLCL(16:0/16:0/16:0/0:0) => CL(14:1(11Z)/16:1(11Z)/16:1(11Z)/26:1(11Z))
2-MLCL(16:0/16:0/16:0/0:0) => CL(14:1(11Z)/16:1(11Z)/16:1(11Z)/26:1(9Z))
2-MLCL(16:0/16:0/16:0/0:0) => CL(14:1(11Z)/16:1(11Z)/16:1(9Z)/16:1(11Z))
2-MLCL(16:0/16:0/16:0/0:0) => CL(14:1(11Z)/16:1(11Z)/16:1(9Z)/16:1(9Z))
2-MLCL(16:0/16:0/16:0/0:0) => CL(14:1(11Z)/16:1(11Z)/16:1(9Z)/18:0)
2-MLCL(16:0/16:0/16:0/0:0) => CL(14:1(11Z)/16:1(11Z)/16:1(9Z)/18:1(11Z))
2-MLCL(16:0/16:0/16:0/0:0) => CL(14:1(11Z)/16:1(11Z)/16:1(9Z)/18:1(9Z))
2-MLCL(16:0/16:0/16:0/0:0) => CL(14:1(11Z)/16:1(11Z)/16:1(9Z)/20:0)
2-MLCL(16:0/16:0/16:0/0:0) => CL(14:1(11Z)/16:1(11Z)/16:1(9Z)/20:1(11Z))
2-MLCL(16:0/16:0/16:0/0:0) => CL(14:1(11Z)/16:1(11Z)/16:1(9Z)/20:1(13Z))
2-MLCL(16:0/16:0/16:0/0:0) => CL(14:1(11Z)/16:1(11Z)/16:1(9Z)/22:0)
2-MLCL(16:0/16:0/16:0/0:0) => CL(14:1(11Z)/16:1(11Z)/16:1(9Z)/22:1(11Z))
2-MLCL(16:0/16:0/16:0/0:0) => CL(14:1(11Z)/16:1(11Z)/16:1(9Z)/22:1(9Z))
2-MLCL(16:0/16:0/16:0/0:0) => CL(14:1(11Z)/16:1(11Z)/16:1(9Z)/24:0)
2-MLCL(16:0/16:0/16:0/0:0) => CL(14:1(11Z)/16:1(11Z)/16:1(9Z)/24:1(11Z))
2-MLCL(16:0/16:0/16:0/0:0) => CL(14:1(11Z)/16:1(11Z)/16:1(9Z)/24:1(9Z))
2-MLCL(16:0/16:0/16:0/0:0) => CL(14:1(11Z)/16:1(11Z)/16:1(9Z)/26:0)
2-MLCL(16:0/16:0/16:0/0:0) => CL(14:1(11Z)/16:1(11Z)/16:1(9Z)/26:1(11Z))
2-MLCL(16:0/16:0/16:0/0:0) => CL(14:1(11Z)/16:1(11Z)/16:1(9Z)/26:1(9Z))
2-MLCL(16:0/16:0/16:0/0:0) => CL(14:1(11Z)/16:1(11Z)/18:0/18:0)
2-MLCL(16:0/16:0/16:0/0:0) => CL(14:1(11Z)/16:1(11Z)/18:0/18:1(11Z))
2-MLCL(16:0/16:0/16:0/0:0) => CL(14:1(11Z)/16:1(11Z)/18:0/18:1(9Z))
2-MLCL(16:0/16:0/16:0/0:0) => CL(14:1(11Z)/16:1(11Z)/18:0/20:0)
2-MLCL(16:0/16:0/16:0/0:0) => CL(14:1(11Z)/16:1(11Z)/18:0/20:1(11Z))
2-MLCL(16:0/16:0/16:0/0:0) => CL(14:1(11Z)/16:1(11Z)/18:0/20:1(13Z))
2-MLCL(16:0/16:0/16:0/0:0) => CL(14:1(11Z)/16:1(11Z)/18:0/22:0)
2-MLCL(16:0/16:0/16:0/0:0) => CL(14:1(11Z)/16:1(11Z)/18:0/22:1(11Z))
2-MLCL(16:0/16:0/16:0/0:0) => CL(14:1(11Z)/16:1(11Z)/18:0/22:1(9Z))
2-MLCL(16:0/16:0/16:0/0:0) => CL(14:1(11Z)/16:1(11Z)/18:0/24:0)
2-MLCL(16:0/16:0/16:0/0:0) => CL(14:1(11Z)/16:1(11Z)/18:0/24:1(11Z))
2-MLCL(16:0/16:0/16:0/0:0) => CL(14:1(11Z)/16:1(11Z)/18:0/24:1(9Z))
2-MLCL(16:0/16:0/16:0/0:0) => CL(14:1(11Z)/16:1(11Z)/18:1(11Z)/18:1(11Z))
2-MLCL(16:0/16:0/16:0/0:0) => CL(14:1(11Z)/16:1(11Z)/18:1(11Z)/18:1(9Z))
2-MLCL(16:0/16:0/16:0/0:0) => CL(14:1(11Z)/16:1(11Z)/18:1(11Z)/20:0)
2-MLCL(16:0/16:0/16:0/0:0) => CL(14:1(11Z)/16:1(11Z)/18:1(11Z)/20:1(11Z))
2-MLCL(16:0/16:0/16:0/0:0) => CL(14:1(11Z)/16:1(11Z)/18:1(11Z)/20:1(13Z))
2-MLCL(16:0/16:0/16:0/0:0) => CL(14:1(11Z)/16:1(11Z)/18:1(11Z)/22:0)
2-MLCL(16:0/16:0/16:0/0:0) => CL(14:1(11Z)/16:1(11Z)/18:1(11Z)/22:1(11Z))
2-MLCL(16:0/16:0/16:0/0:0) => CL(14:1(11Z)/16:1(11Z)/18:1(11Z)/22:1(9Z))
2-MLCL(16:0/16:0/16:0/0:0) => CL(14:1(11Z)/16:1(11Z)/18:1(11Z)/24:0)
2-MLCL(16:0/16:0/16:0/0:0) => CL(14:1(11Z)/16:1(11Z)/18:1(11Z)/24:1(11Z))
2-MLCL(16:0/16:0/16:0/0:0) => CL(14:1(11Z)/16:1(11Z)/18:1(11Z)/24:1(9Z))
2-MLCL(16:0/16:0/16:0/0:0) => CL(14:1(11Z)/16:1(11Z)/18:1(9Z)/18:1(11Z))
2-MLCL(16:0/16:0/16:0/0:0) => CL(14:1(11Z)/16:1(11Z)/18:1(9Z)/18:1(9Z))
2-MLCL(16:0/16:0/16:0/0:0) => CL(14:1(11Z)/16:1(11Z)/18:1(9Z)/20:0)
2-MLCL(16:0/16:0/16:0/0:0) => CL(14:1(11Z)/16:1(11Z)/18:1(9Z)/20:1(11Z))
2-MLCL(16:0/16:0/16:0/0:0) => CL(14:1(11Z)/16:1(11Z)/18:1(9Z)/20:1(13Z))
2-MLCL(16:0/16:0/16:0/0:0) => CL(14:1(11Z)/16:1(11Z)/18:1(9Z)/22:0)
2-MLCL(16:0/16:0/16:0/0:0) => CL(14:1(11Z)/16:1(11Z)/18:1(9Z)/22:1(11Z))
2-MLCL(16:0/16:0/16:0/0:0) => CL(14:1(11Z)/16:1(11Z)/18:1(9Z)/22:1(9Z))
2-MLCL(16:0/16:0/16:0/0:0) => CL(14:1(11Z)/16:1(11Z)/18:1(9Z)/24:0)
2-MLCL(16:0/16:0/16:0/0:0) => CL(14:1(11Z)/16:1(11Z)/18:1(9Z)/24:1(11Z))
2-MLCL(16:0/16:0/16:0/0:0) => CL(14:1(11Z)/16:1(11Z)/18:1(9Z)/24:1(9Z))
2-MLCL(16:0/16:0/16:0/0:0) => CL(14:1(11Z)/16:1(11Z)/20:0/20:0)
2-MLCL(16:0/16:0/16:0/0:0) => CL(14:1(11Z)/16:1(11Z)/20:0/20:1(11Z))
2-MLCL(16:0/16:0/16:0/0:0) => CL(14:1(11Z)/16:1(11Z)/20:0/20:1(13Z))
2-MLCL(16:0/16:0/16:0/0:0) => CL(14:1(11Z)/16:1(11Z)/20:0/22:0)
2-MLCL(16:0/16:0/16:0/0:0) => CL(14:1(11Z)/16:1(11Z)/20:0/22:1(11Z))
2-MLCL(16:0/16:0/16:0/0:0) => CL(14:1(11Z)/16:1(11Z)/20:0/22:1(9Z))
2-MLCL(16:0/16:0/16:0/0:0) => CL(14:1(11Z)/16:1(11Z)/20:1(11Z)/20:1(11Z))
2-MLCL(16:0/16:0/16:0/0:0) => CL(14:1(11Z)/16:1(11Z)/20:1(11Z)/20:1(13Z))
2-MLCL(16:0/16:0/16:0/0:0) => CL(14:1(11Z)/16:1(11Z)/20:1(11Z)/22:0)
2-MLCL(16:0/16:0/16:0/0:0) => CL(14:1(11Z)/16:1(11Z)/20:1(11Z)/22:1(11Z))
2-MLCL(16:0/16:0/16:0/0:0) => CL(14:1(11Z)/16:1(11Z)/20:1(11Z)/22:1(9Z))
2-MLCL(16:0/16:0/16:0/0:0) => CL(14:1(11Z)/16:1(11Z)/20:1(13Z)/20:1(11Z))
2-MLCL(16:0/16:0/16:0/0:0) => CL(14:1(11Z)/16:1(11Z)/20:1(13Z)/20:1(13Z))
2-MLCL(16:0/16:0/16:0/0:0) => CL(14:1(11Z)/16:1(11Z)/20:1(13Z)/22:0)
2-MLCL(16:0/16:0/16:0/0:0) => CL(14:1(11Z)/16:1(11Z)/20:1(13Z)/22:1(11Z))
2-MLCL(16:0/16:0/16:0/0:0) => CL(14:1(11Z)/16:1(11Z)/20:1(13Z)/22:1(9Z))
2-MLCL(16:0/16:0/16:0/0:0) => CL(14:1(11Z)/16:1(9Z)/14:1(11Z)/16:1(11Z))
2-MLCL(16:0/16:0/16:0/0:0) => CL(14:1(11Z)/16:1(9Z)/14:1(11Z)/16:1(9Z))
2-MLCL(16:0/16:0/16:0/0:0) => CL(14:1(11Z)/16:1(9Z)/14:1(9Z)/16:1(11Z))
2-MLCL(16:0/16:0/16:0/0:0) => CL(14:1(11Z)/16:1(9Z)/14:1(9Z)/16:1(9Z))
2-MLCL(16:0/16:0/16:0/0:0) => CL(14:1(11Z)/16:1(9Z)/16:1(11Z)/16:1(11Z))
2-MLCL(16:0/16:0/16:0/0:0) => CL(14:1(11Z)/16:1(9Z)/16:1(11Z)/16:1(9Z))
2-MLCL(16:0/16:0/16:0/0:0) => CL(14:1(11Z)/16:1(9Z)/16:1(11Z)/18:0)
2-MLCL(16:0/16:0/16:0/0:0) => CL(14:1(11Z)/16:1(9Z)/16:1(11Z)/18:1(11Z))
2-MLCL(16:0/16:0/16:0/0:0) => CL(14:1(11Z)/16:1(9Z)/16:1(11Z)/18:1(9Z))
2-MLCL(16:0/16:0/16:0/0:0) => CL(14:1(11Z)/16:1(9Z)/16:1(11Z)/20:0)
2-MLCL(16:0/16:0/16:0/0:0) => CL(14:1(11Z)/16:1(9Z)/16:1(11Z)/20:1(11Z))
2-MLCL(16:0/16:0/16:0/0:0) => CL(14:1(11Z)/16:1(9Z)/16:1(11Z)/20:1(13Z))
2-MLCL(16:0/16:0/16:0/0:0) => CL(14:1(11Z)/16:1(9Z)/16:1(11Z)/22:0)
2-MLCL(16:0/16:0/16:0/0:0) => CL(14:1(11Z)/16:1(9Z)/16:1(11Z)/22:1(11Z))
2-MLCL(16:0/16:0/16:0/0:0) => CL(14:1(11Z)/16:1(9Z)/16:1(11Z)/22:1(9Z))
2-MLCL(16:0/16:0/16:0/0:0) => CL(14:1(11Z)/16:1(9Z)/16:1(11Z)/24:0)
2-MLCL(16:0/16:0/16:0/0:0) => CL(14:1(11Z)/16:1(9Z)/16:1(11Z)/24:1(11Z))
2-MLCL(16:0/16:0/16:0/0:0) => CL(14:1(11Z)/16:1(9Z)/16:1(11Z)/24:1(9Z))
2-MLCL(16:0/16:0/16:0/0:0) => CL(14:1(11Z)/16:1(9Z)/16:1(11Z)/26:0)
2-MLCL(16:0/16:0/16:0/0:0) => CL(14:1(11Z)/16:1(9Z)/16:1(11Z)/26:1(11Z))
2-MLCL(16:0/16:0/16:0/0:0) => CL(14:1(11Z)/16:1(9Z)/16:1(11Z)/26:1(9Z))
2-MLCL(16:0/16:0/16:0/0:0) => CL(14:1(11Z)/16:1(9Z)/16:1(9Z)/16:1(11Z))
2-MLCL(16:0/16:0/16:0/0:0) => CL(14:1(11Z)/16:1(9Z)/16:1(9Z)/16:1(9Z))
2-MLCL(16:0/16:0/16:0/0:0) => CL(14:1(11Z)/16:1(9Z)/16:1(9Z)/18:0)
2-MLCL(16:0/16:0/16:0/0:0) => CL(14:1(11Z)/18:0/18:1(11Z)/18:1(11Z))
2-MLCL(16:0/16:0/16:0/0:0) => CL(14:1(11Z)/18:0/18:1(11Z)/18:1(9Z))
2-MLCL(16:0/16:0/16:0/0:0) => CL(14:1(11Z)/18:0/18:1(11Z)/20:0)
2-MLCL(16:0/16:0/16:0/0:0) => CL(14:1(11Z)/18:0/18:1(11Z)/20:1(11Z))
2-MLCL(16:0/16:0/16:0/0:0) => CL(14:1(11Z)/18:0/18:1(11Z)/20:1(13Z))
2-MLCL(16:0/16:0/16:0/0:0) => CL(14:1(11Z)/18:0/18:1(11Z)/22:0)
2-MLCL(16:0/16:0/16:0/0:0) => CL(14:1(11Z)/18:0/18:1(11Z)/22:1(11Z))
2-MLCL(16:0/16:0/16:0/0:0) => CL(14:1(11Z)/18:0/18:1(11Z)/22:1(9Z))
2-MLCL(16:0/16:0/16:0/0:0) => CL(14:1(11Z)/18:0/18:1(9Z)/18:1(11Z))
2-MLCL(16:0/16:0/16:0/0:0) => CL(14:1(11Z)/18:0/18:1(9Z)/18:1(9Z))
2-MLCL(16:0/16:0/16:0/0:0) => CL(14:1(11Z)/18:0/18:1(9Z)/20:0)
2-MLCL(16:0/16:0/16:0/0:0) => CL(14:1(11Z)/18:0/18:1(9Z)/20:1(11Z))
2-MLCL(16:0/16:0/16:0/0:0) => CL(14:1(11Z)/18:0/18:1(9Z)/20:1(13Z))
2-MLCL(16:0/16:0/16:0/0:0) => CL(14:1(11Z)/18:0/18:1(9Z)/22:0)
2-MLCL(16:0/16:0/16:0/0:0) => CL(14:1(11Z)/18:0/18:1(9Z)/22:1(11Z))
2-MLCL(16:0/16:0/16:0/0:0) => CL(14:1(11Z)/18:0/18:1(9Z)/22:1(9Z))
2-MLCL(16:0/16:0/16:0/0:0) => CL(14:1(11Z)/18:0/20:0/20:0)
2-MLCL(16:0/16:0/16:0/0:0) => CL(14:1(11Z)/18:0/20:0/20:1(11Z))
2-MLCL(16:0/16:0/16:0/0:0) => CL(14:1(11Z)/18:0/20:0/20:1(13Z))
2-MLCL(16:0/16:0/16:0/0:0) => CL(14:1(11Z)/18:0/20:1(11Z)/20:1(11Z))
2-MLCL(16:0/16:0/16:0/0:0) => CL(14:1(11Z)/18:0/20:1(11Z)/20:1(13Z))
2-MLCL(16:0/16:0/16:0/0:0) => CL(14:1(11Z)/18:0/20:1(13Z)/20:1(11Z))
2-MLCL(16:0/16:0/16:0/0:0) => CL(14:1(11Z)/18:0/20:1(13Z)/20:1(13Z))
2-MLCL(16:0/16:0/16:0/0:0) => CL(14:1(11Z)/18:1(11Z)/14:1(11Z)/18:1(11Z))
2-MLCL(16:0/16:0/16:0/0:0) => CL(14:1(11Z)/18:1(11Z)/14:1(11Z)/18:1(9Z))
2-MLCL(16:0/16:0/16:0/0:0) => CL(14:1(11Z)/18:1(11Z)/14:1(9Z)/18:1(11Z))
2-MLCL(16:0/16:0/16:0/0:0) => CL(14:1(11Z)/18:1(11Z)/14:1(9Z)/18:1(9Z))
2-MLCL(16:0/16:0/16:0/0:0) => CL(14:1(11Z)/18:1(11Z)/18:1(11Z)/18:1(11Z))
2-MLCL(16:0/16:0/16:0/0:0) => CL(14:1(11Z)/18:1(11Z)/18:1(11Z)/18:1(9Z))
2-MLCL(16:0/16:0/16:0/0:0) => CL(14:1(11Z)/18:1(11Z)/18:1(11Z)/20:0)
2-MLCL(16:0/16:0/16:0/0:0) => CL(14:1(11Z)/18:1(11Z)/18:1(11Z)/20:1(11Z))
2-MLCL(16:0/16:0/16:0/0:0) => CL(14:1(11Z)/18:1(11Z)/18:1(11Z)/20:1(13Z))
2-MLCL(16:0/16:0/16:0/0:0) => CL(14:1(11Z)/18:1(11Z)/18:1(11Z)/22:1(11Z))
2-MLCL(16:0/16:0/16:0/0:0) => CL(14:1(11Z)/18:1(11Z)/18:1(11Z)/22:1(9Z))
2-MLCL(16:0/16:0/16:0/0:0) => CL(14:1(11Z)/18:1(11Z)/18:1(9Z)/18:1(11Z))
2-MLCL(16:0/16:0/16:0/0:0) => CL(14:1(11Z)/18:1(11Z)/18:1(9Z)/18:1(9Z))
2-MLCL(16:0/16:0/16:0/0:0) => CL(14:1(11Z)/18:1(11Z)/18:1(9Z)/20:0)
2-MLCL(16:0/16:0/16:0/0:0) => CL(14:1(11Z)/18:1(11Z)/18:1(9Z)/20:1(11Z))
2-MLCL(16:0/16:0/16:0/0:0) => CL(14:1(11Z)/18:1(11Z)/18:1(9Z)/20:1(13Z))
2-MLCL(16:0/16:0/16:0/0:0) => CL(14:1(11Z)/18:1(11Z)/18:1(9Z)/22:0)
2-MLCL(16:0/16:0/16:0/0:0) => CL(14:1(11Z)/18:1(11Z)/18:1(9Z)/22:1(11Z))
2-MLCL(16:0/16:0/16:0/0:0) => CL(14:1(11Z)/18:1(11Z)/18:1(9Z)/22:1(9Z))
2-MLCL(16:0/16:0/16:0/0:0) => CL(14:1(11Z)/18:1(11Z)/20:0/20:0)
2-MLCL(16:0/16:0/16:0/0:0) => CL(14:1(11Z)/18:1(11Z)/20:0/20:1(11Z))
2-MLCL(16:0/16:0/16:0/0:0) => CL(14:1(11Z)/18:1(11Z)/20:0/20:1(13Z))
2-MLCL(16:0/16:0/16:0/0:0) => CL(14:1(11Z)/18:1(11Z)/20:1(11Z)/20:1(11Z))
2-MLCL(16:0/16:0/16:0/0:0) => CL(14:1(11Z)/18:1(11Z)/20:1(11Z)/20:1(13Z))
2-MLCL(16:0/16:0/16:0/0:0) => CL(14:1(11Z)/18:1(11Z)/20:1(13Z)/20:1(11Z))
2-MLCL(16:0/16:0/16:0/0:0) => CL(14:1(11Z)/18:1(11Z)/20:1(13Z)/20:1(13Z))
2-MLCL(16:0/16:0/16:0/0:0) => CL(14:1(11Z)/18:1(9Z)/20:1(13Z)/20:1(11Z))
2-MLCL(16:0/16:0/16:0/0:0) => CL(14:1(11Z)/18:1(9Z)/20:1(13Z)/20:1(13Z))
2-MLCL(16:0/16:0/16:0/0:0) => CL(14:1(11Z)/20:0/14:1(11Z)/20:0)
2-MLCL(16:0/16:0/16:0/0:0) => CL(14:1(11Z)/20:0/14:1(9Z)/20:0)
2-MLCL(16:0/16:0/16:0/0:0) => CL(14:1(11Z)/20:1(11Z)/14:1(11Z)/20:1(11Z))
2-MLCL(16:0/16:0/16:0/0:0) => CL(14:1(11Z)/20:1(11Z)/14:1(11Z)/20:1(13Z))
2-MLCL(16:0/16:0/16:0/0:0) => CL(14:1(11Z)/20:1(11Z)/14:1(9Z)/20:1(11Z))
2-MLCL(16:0/16:0/16:0/0:0) => CL(14:1(11Z)/20:1(11Z)/14:1(9Z)/20:1(13Z))
2-MLCL(16:0/16:0/16:0/0:0) => CL(14:1(11Z)/20:1(13Z)/14:1(11Z)/20:1(11Z))
2-MLCL(16:0/16:0/16:0/0:0) => CL(14:1(11Z)/20:1(13Z)/14:1(11Z)/20:1(13Z))
2-MLCL(16:0/16:0/16:0/0:0) => CL(14:1(11Z)/20:1(13Z)/14:1(9Z)/20:1(11Z))
2-MLCL(16:0/16:0/16:0/0:0) => CL(14:1(11Z)/20:1(13Z)/14:1(9Z)/20:1(13Z))
2-MLCL(16:0/16:0/16:0/0:0) => CL(14:1(11Z)/22:0/14:1(11Z)/22:0)
2-MLCL(16:0/16:0/16:0/0:0) => CL(14:1(11Z)/22:0/14:1(9Z)/22:0)
2-MLCL(16:0/16:0/16:0/0:0) => CL(14:1(11Z)/22:1(11Z)/14:1(11Z)/22:1(11Z))
2-MLCL(16:0/16:0/16:0/0:0) => CL(14:1(11Z)/22:1(11Z)/14:1(11Z)/22:1(9Z))
2-MLCL(16:0/16:0/16:0/0:0) => CL(14:1(11Z)/22:1(11Z)/14:1(9Z)/22:1(11Z))
2-MLCL(16:0/16:0/16:0/0:0) => CL(14:1(11Z)/22:1(11Z)/14:1(9Z)/22:1(9Z))
2-MLCL(16:0/16:0/16:0/0:0) => CL(14:1(11Z)/22:1(9Z)/14:1(11Z)/22:1(11Z))
2-MLCL(16:0/16:0/16:0/0:0) => CL(14:1(11Z)/22:1(9Z)/14:1(11Z)/22:1(9Z))
2-MLCL(16:0/16:0/16:0/0:0) => CL(14:1(11Z)/22:1(9Z)/14:1(9Z)/22:1(11Z))
2-MLCL(16:0/16:0/16:0/0:0) => CL(14:1(11Z)/22:1(9Z)/14:1(9Z)/22:1(9Z))
2-MLCL(16:0/16:0/16:0/0:0) => CL(14:1(9Z)/14:1(11Z)/14:1(11Z)/18:0)
2-MLCL(16:0/16:0/16:0/0:0) => CL(14:1(9Z)/14:1(11Z)/14:1(11Z)/18:1(11Z))
2-MLCL(16:0/16:0/16:0/0:0) => CL(14:1(9Z)/14:1(11Z)/14:1(11Z)/18:1(9Z))
2-MLCL(16:0/16:0/16:0/0:0) => CL(14:1(9Z)/14:1(11Z)/14:1(11Z)/20:0)
2-MLCL(16:0/16:0/16:0/0:0) => CL(14:1(9Z)/14:1(11Z)/14:1(11Z)/20:1(11Z))
2-MLCL(16:0/16:0/16:0/0:0) => CL(14:1(9Z)/14:1(11Z)/14:1(11Z)/20:1(13Z))
2-MLCL(16:0/16:0/16:0/0:0) => CL(14:1(9Z)/14:1(11Z)/14:1(11Z)/22:0)
2-MLCL(16:0/16:0/16:0/0:0) => CL(14:1(9Z)/14:1(11Z)/14:1(11Z)/22:1(11Z))
2-MLCL(16:0/16:0/16:0/0:0) => CL(14:1(9Z)/14:1(11Z)/14:1(11Z)/22:1(9Z))
2-MLCL(16:0/16:0/16:0/0:0) => CL(14:1(9Z)/14:1(11Z)/14:1(11Z)/24:0)
2-MLCL(16:0/16:0/16:0/0:0) => CL(14:1(9Z)/14:1(11Z)/14:1(11Z)/24:1(11Z))
2-MLCL(16:0/16:0/16:0/0:0) => CL(14:1(9Z)/14:1(11Z)/14:1(11Z)/24:1(9Z))
2-MLCL(16:0/16:0/16:0/0:0) => CL(14:1(9Z)/14:1(11Z)/14:1(11Z)/26:0)
2-MLCL(16:0/16:0/16:0/0:0) => CL(14:1(9Z)/14:1(11Z)/14:1(11Z)/26:1(11Z))
2-MLCL(16:0/16:0/16:0/0:0) => CL(14:1(9Z)/14:1(11Z)/14:1(11Z)/26:1(9Z))
2-MLCL(16:0/16:0/16:0/0:0) => CL(14:1(9Z)/14:1(11Z)/14:1(11Z)/28:0)
2-MLCL(16:0/16:0/16:0/0:0) => CL(14:1(9Z)/14:1(11Z)/14:1(11Z)/28:1(11Z))
2-MLCL(16:0/16:0/16:0/0:0) => CL(14:1(9Z)/14:1(11Z)/14:1(11Z)/28:1(9Z))
2-MLCL(16:0/16:0/16:0/0:0) => CL(14:1(9Z)/14:1(11Z)/14:1(11Z)/30:0)
2-MLCL(16:0/16:0/16:0/0:0) => CL(14:1(9Z)/14:1(11Z)/14:1(9Z)/18:0)
2-MLCL(16:0/16:0/16:0/0:0) => CL(14:1(9Z)/14:1(11Z)/14:1(9Z)/18:1(11Z))
2-MLCL(16:0/16:0/16:0/0:0) => CL(14:1(9Z)/14:1(11Z)/14:1(9Z)/18:1(9Z))
2-MLCL(16:0/16:0/16:0/0:0) => CL(14:1(9Z)/14:1(11Z)/14:1(9Z)/20:0)
2-MLCL(16:0/16:0/16:0/0:0) => CL(14:1(9Z)/14:1(11Z)/14:1(9Z)/20:1(11Z))
2-MLCL(16:0/16:0/16:0/0:0) => CL(14:1(9Z)/14:1(11Z)/14:1(9Z)/20:1(13Z))
2-MLCL(16:0/16:0/16:0/0:0) => CL(14:1(9Z)/14:1(11Z)/14:1(9Z)/22:0)
2-MLCL(16:0/16:0/16:0/0:0) => CL(14:1(9Z)/14:1(11Z)/14:1(9Z)/22:1(11Z))
2-MLCL(16:0/16:0/16:0/0:0) => CL(14:1(9Z)/14:1(11Z)/14:1(9Z)/22:1(9Z))
2-MLCL(16:0/16:0/16:0/0:0) => CL(14:1(9Z)/14:1(11Z)/14:1(9Z)/24:0)
2-MLCL(16:0/16:0/16:0/0:0) => CL(14:1(9Z)/14:1(11Z)/14:1(9Z)/24:1(11Z))
2-MLCL(16:0/16:0/16:0/0:0) => CL(14:1(9Z)/14:1(11Z)/14:1(9Z)/24:1(9Z))
2-MLCL(16:0/16:0/16:0/0:0) => CL(14:1(9Z)/14:1(11Z)/14:1(9Z)/26:0)
2-MLCL(16:0/16:0/16:0/0:0) => CL(14:1(9Z)/14:1(11Z)/14:1(9Z)/26:1(11Z))
2-MLCL(16:0/16:0/16:0/0:0) => CL(14:1(9Z)/14:1(11Z)/14:1(9Z)/26:1(9Z))
2-MLCL(16:0/16:0/16:0/0:0) => CL(14:1(9Z)/14:1(11Z)/14:1(9Z)/28:0)
2-MLCL(16:0/16:0/16:0/0:0) => CL(14:1(9Z)/14:1(11Z)/14:1(9Z)/28:1(11Z))
2-MLCL(16:0/16:0/16:0/0:0) => CL(14:1(9Z)/14:1(11Z)/14:1(9Z)/28:1(9Z))
2-MLCL(16:0/16:0/16:0/0:0) => CL(14:1(9Z)/14:1(11Z)/14:1(9Z)/30:0)
2-MLCL(16:0/16:0/16:0/0:0) => CL(14:1(9Z)/14:1(11Z)/15:0/23:1(11Z))
2-MLCL(16:0/16:0/16:0/0:0) => CL(14:1(9Z)/14:1(11Z)/15:0/23:1(9Z))
2-MLCL(16:0/16:0/16:0/0:0) => CL(14:1(9Z)/14:1(11Z)/15:0/25:0)
2-MLCL(16:0/16:0/16:0/0:0) => CL(14:1(9Z)/14:1(11Z)/15:0/25:1(11Z))
2-MLCL(16:0/16:0/16:0/0:0) => CL(14:1(9Z)/14:1(11Z)/15:0/25:1(9Z))
2-MLCL(16:0/16:0/16:0/0:0) => CL(14:1(9Z)/14:1(11Z)/15:0/27:0)
2-MLCL(16:0/16:0/16:0/0:0) => CL(14:1(9Z)/14:1(11Z)/15:0/27:1(11Z))
2-MLCL(16:0/16:0/16:0/0:0) => CL(14:1(9Z)/14:1(11Z)/15:0/27:1(9Z))
2-MLCL(16:0/16:0/16:0/0:0) => CL(14:1(9Z)/14:1(11Z)/15:0/29:0)
2-MLCL(16:0/16:0/16:0/0:0) => CL(14:1(9Z)/14:1(11Z)/15:1(11Z)/23:1(11Z))
2-MLCL(16:0/16:0/16:0/0:0) => CL(14:1(9Z)/14:1(11Z)/15:1(11Z)/23:1(9Z))
2-MLCL(16:0/16:0/16:0/0:0) => CL(14:1(9Z)/14:1(11Z)/15:1(11Z)/25:0)
2-MLCL(16:0/16:0/16:0/0:0) => CL(14:1(9Z)/14:1(11Z)/15:1(11Z)/25:1(11Z))
2-MLCL(16:0/16:0/16:0/0:0) => CL(14:1(9Z)/14:1(11Z)/15:1(11Z)/25:1(9Z))
2-MLCL(16:0/16:0/16:0/0:0) => CL(14:1(9Z)/14:1(11Z)/15:1(11Z)/27:0)
2-MLCL(16:0/16:0/16:0/0:0) => CL(14:1(9Z)/14:1(11Z)/15:1(11Z)/27:1(11Z))
2-MLCL(16:0/16:0/16:0/0:0) => CL(14:1(9Z)/14:1(11Z)/15:1(11Z)/27:1(9Z))
2-MLCL(16:0/16:0/16:0/0:0) => CL(14:1(9Z)/14:1(11Z)/15:1(11Z)/29:0)
2-MLCL(16:0/16:0/16:0/0:0) => CL(14:1(9Z)/14:1(11Z)/15:1(9Z)/23:1(11Z))
2-MLCL(16:0/16:0/16:0/0:0) => CL(14:1(9Z)/14:1(11Z)/15:1(9Z)/23:1(9Z))